A compound

## Properties
* Formula: C8H8O3
* Exact mass: 152.0473
* Mol weight: 152.15

## Reactions
* cis-1,2-Dihydroxy-1,2-dihydro-7-methylnaphthalene <=> this compound (R06938)
* this compound + Oxygen + NADH + H+ <=> 4-Methylcatechol + NAD+ + H2O + CO2 (R06939, EC 1.14.13.1)

## Pathways
* Naphthalene degradation (map00626)
* Microbial metabolism in diverse environments (map01120)

This compound is 4-Methylsalicylate.
KEGG compound C14103
Also called: m-Cresotic acid; 2-Hydroxy-4-methylbenzoic acid

## Cross-references
* CAS: 50-85-1
* PubChem: 854339
* ChEBI: 20450
* J-GLOBAL: J4.108D
